# cutinase
EC 3.1.1.74
Class: Hydrolases > Acting on ester bonds > Carboxylic-ester hydrolases
Systematic name: cutin hydrolase

Reaction
* cutin + H2O = cutin monomers

Reactions in KEGG
* Cutin + H2O <=> Cutin monomer (R05793)

Substrates
* cutin; H2O

Products
* cutin monomer

Comment
* Cutin, a polymeric structural component of plant cuticles, is a polymer of hydroxy fatty acids that are usually C16 or C18 and contain up to three hydroxy groups. The enzyme from several fungal sources also hydrolyses the p-nitrophenyl esters of hexadecanoic acid. It is however inactive towards several esters that are substrates for non-specific esterases.

Orthologs
* cutinase (tfH, K27357)
* cutinase (CUT1_2_3, K08095)

History
* EC 3.1.1.74 created 2000

References
* Garcia-Lepe R et al. Lipases in autolysed cultures of filamentous fungi. Lett Appl Microbiol 25:127-30 (1997) PMID:9281862
* Purdy RE and Kolattukudy PE. Hydrolysis of plant cuticle by plant pathogens. Purification, amino acid composition, and molecular weight of two isozymes of cutinase and a nonspecific esterase from Fusarium solani f. pisi. Biochemistry 14:2824-31 (1975) PMID:1156575
* Purdy RE and Kolattukudy PE. Hydrolysis of plant cuticle by plant pathogens. Properties of cutinase I, cutinase II, and a nonspecific esterase isolated from Fusarium solani pisi. Biochemistry 14:2832-40 (1975) PMID:239740
